A biochemical reaction

## Equation
Geranylgeranyl diphosphate + H2O <=> Hydropyrenol + Diphosphate

## Compounds
H2O (C00001, H2O)
Diphosphate (C00013, H4P2O7)
Geranylgeranyl diphosphate (C00353, C20H36O7P2)
Hydropyrenol (C22109, C20H34O)

This reaction is geranylgeranyl-diphosphate diphosphate-lyase (cyclizing, hydropyrenol-forming).
KEGG reaction R12364

## Enzymes
hydropyrenol synthase (EC 4.2.3.202)

## Orthologs
hydropyrene/hydropyrenol/isoelisabethatriene synthase (hps, K23530)

## Cross-references
RHEA: 59235
